alanine--glyoxylate transaminase
Rhea reaction RHEA:24248

Enzyme classification: EC 2.6.1.44, alanine--glyoxylate transaminase
Equation: glyoxylate + L-alanine = glycine + pyruvate
Participants:
- glyoxylate: CHEBI:36655; formula C2HO3, charge -1; SMILES O=CC(=O)[O-]
- L-alanine [L-alanine zwitterion]: CHEBI:57972; formula C3H7NO2, charge 0; SMILES C[C@H]([NH3+])C(=O)[O-]
- glycine [glycine zwitterion]: CHEBI:57305; formula C2H5NO2, charge 0; SMILES [NH3+]CC(=O)[O-]
- pyruvate: CHEBI:15361; formula C3H3O3, charge -1; SMILES CC(=O)C(=O)[O-]
Reaction SMILES (left to right): [H]C(=O)C(=O)[O-].C[C@H]([NH3+])C(=O)[O-]>>[NH3+]CC(=O)[O-].CC(=O)C(=O)[O-]
Status: approved, chemically balanced.
Gene Ontology function: GO:0008453 L-alanine:glyoxylate transaminase activity
Cross-references: MetaCyc ALANINE--GLYOXYLATE-AMINOTRANSFERASE-RXN; Reactome R-HSA-389684.5; Reactome R-HSA-904864.5; KEGG R00369
Specific form of: a 2-oxocarboxylate + L-alanine = an L-alpha-amino acid + pyruvate (RHEA:19953); an L-alpha-amino acid + glyoxylate = a 2-oxocarboxylate + glycine (RHEA:81619)

Enzymes curated in Swiss-Prot (26 proteins, 16 organisms):
- Aedes aegypti (Yellowfever mosquito) (Culex aegypti): HKT, 3-hydroxykynurenine transaminase (Q0IG34; experimental; PMID:11880382, PMID:12220660); AGT, Alanine--glyoxylate aminotransferase (Q3LSM4; experimental; PMID:16681462)
- Arabidopsis thaliana (Mouse-ear cress): AGT1, Serine--glyoxylate aminotransferase (Q56YA5; physiological direction left-to-right and right-to-left; experimental; PMID:18235971, PMID:23098902); AGT2, Alanine--glyoxylate aminotransferase 2 homolog 1, mitochondrial (Q940M2); AGT3, Alanine--glyoxylate aminotransferase 2 homolog 2, mitochondrial (Q94AL9); GGAT1, Glutamate--glyoxylate aminotransferase 1 (Q9LR30; experimental; PMID:12529529); GGAT2, Glutamate--glyoxylate aminotransferase 2 (Q9S7E9; experimental; PMID:12529529); At3g08860, Alanine--glyoxylate aminotransferase 2 homolog 3, mitochondrial (Q9SR86)
- Drosophila melanogaster (Fruit fly): Agxt, Alanine--glyoxylate aminotransferase (Q9W3Z3; experimental; PMID:12220660)
- Homo sapiens (Human): AGXT, Alanine--glyoxylate aminotransferase (P21549; physiological direction left-to-right; experimental; PMID:10960483, PMID:12777626, PMID:23229545, PMID:24055001, PMID:26149463); AGXT2, Alanine--glyoxylate aminotransferase 2, mitochondrial (Q9BYV1; physiological direction left-to-right; by similarity; PMID:20018850)
- Rattus norvegicus (Rat): Agxt, Alanine--glyoxylate aminotransferase (P09139; physiological direction left-to-right; by similarity); Agxt2, Alanine--glyoxylate aminotransferase 2, mitochondrial (Q64565; physiological direction left-to-right; experimental; PMID:2123486, PMID:6803844)
- Saccharomyces cerevisiae (strain ATCC 204508 / S288c) (Baker's yeast): AGX1, Alanine--glyoxylate aminotransferase 1 (P43567; experimental; PMID:16226833)
- Triticum aestivum (Wheat): Serine--glyoxylate aminotransferase (P84188; experimental; PMID:15940352)
- Zea mays (Maize): Serine--glyoxylate aminotransferase (P84187; experimental; PMID:15940352)
- Anopheles gambiae (African malaria mosquito): HKT, 3-hydroxykynurenine transaminase (Q7PRG3; by similarity)
- Bos taurus (Bovine): AGXT2, Alanine--glyoxylate aminotransferase 2, mitochondrial (Q17QF0; physiological direction left-to-right; by similarity)
- Callithrix jacchus (White-tufted-ear marmoset) (Simia Jacchus): AGXT, Alanine--glyoxylate aminotransferase (P31029; physiological direction left-to-right; by similarity)
- Dictyostelium discoideum (Social amoeba): agxt, Serine--pyruvate aminotransferase (Q54GT6)
- Felis catus (Cat) (Felis silvestris catus): AGXT, Alanine--glyoxylate aminotransferase (P41689; physiological direction left-to-right; by similarity)
- Mus musculus (Mouse): Agxt, Alanine--glyoxylate aminotransferase (O35423; physiological direction left-to-right; by similarity); Agxt2, Alanine--glyoxylate aminotransferase 2, mitochondrial (Q3UEG6; physiological direction left-to-right; by similarity)
- Oryctolagus cuniculus (Rabbit): AGXT, Alanine--glyoxylate aminotransferase (P31030; physiological direction left-to-right; by similarity)
- Pongo abelii (Sumatran orangutan) (Pongo pygmaeus abelii): AGXT, Alanine--glyoxylate aminotransferase (Q5RDP0; physiological direction left-to-right; by similarity); AGXT2, Alanine--glyoxylate aminotransferase 2, mitochondrial (Q5RFA3; physiological direction left-to-right; by similarity)

Literature: PMID:38593075, PMID:23098902, PMID:6038488, PMID:629740, PMID:11880382, PMID:12220660, PMID:2123486, PMID:6803844
